Organism: Mus musculus
Assembly: Heterodimer

Components:
- Gli2 (Transcription activator GLI2, UniProt Q0VGT2), 1 copy
- Sufu (Suppressor of fused homolog, UniProt Q9Z0P7), 1 copy

Evidence: biological system reconstruction evidence based on homology evidence used in manual assertion (ECO:0005610)

Complex: GLI2-SUFU complex
Complex Portal accession: CPX-149
Also called: SUFU-GLI1 complex

Transcriptional modulator complex, the formation of which regulates the activity of GLI transcription factors. Role as a negative regulator of the hedgehog-signalling network and plays a fundamental role in the control of development, cell proliferation and differentiation.

Properties: GLI binding causes major conformational changes in SUFU, stabilizing SUFU in a "closed" state. The "open" conformation of SUFU is promoted by Hedgehog signalling, when it dissociates from GLI.

Gene Ontology: regulation of DNA-templated transcription (GO:0006355); GLI-SUFU complex (GO:1990788)